Compound: Acrovestone
KEGG compound C09916

[Properties]
  Formula: C32H42O8
  Exact mass: 554.2880
  Mol weight: 554.67

[Cross-references]
  CAS: 24177-16-0
  PubChem: 12102
  KNApSAcK: C00002978
  NIKKAJI: J19.741F
